4 reactions in ModelSEED biochemistry, ordered through shared intermediates.

1. S-Adenosyl-L-methionine + Oleate <=> S-Adenosyl-homocysteine + H+ + dihydrosterculate
  RXN-7421.c, rxn24288; EC 2.1.1.79
2. dihydrosterculate => 2 H+ + Sterculic acid
  RXN-7422.c, rxn24290
3. S-Adenosyl-L-methionine + Oleoyl-groups <=> S-Adenosyl-homocysteine + H+ + Lipid-dihydrosterculate
  unnamed reaction, rxn48180
4. O2 + Donor-H2 + Lipid-dihydrosterculate <=> 2 H2O + Acceptor + Lipid-sterculate
  unnamed reaction, rxn41799

The MetaCyc pathway above is sterculate biosynthesis.
Classes: Cyclopropane Fatty Acid Biosynthesis; Fatty Acid Biosynthesis; Fatty Acid and Lipid Biosynthesis